Organism: Paracoccus denitrificans PD1222
Source: RegPrecise 3
Regulator type: RNA regulatory element
Size: 1 genes in 1 operons
Method: comparative genomics reconstruction; positions are relative to the first gene's start codon

Regulated operons:
- PF00892. Element: TGAGTGGTGACTAGG... at -148 (score 39.8). Genes: PF00892 (Pden_1761): Permeases of the drug/metabolite transporter (DMT) superfamily.

Regulon: ykkC-yxkD regulon
Biological process: Multidrug resistance
Regulator family: RF00442
Regulog: ykkC-yxkD - Rhodobacterales
